# Jansky-Bielschowsky disease
KEGG disease H02278
Also called: Late infantile neuronal ceroid lipofuscinosis
Category: Inherited metabolic disorder, Lysosomal disease

Jansky-Bielschowsky disease, a classical late infantile neuronal ceroid lipofuscinosis (LINCL), is an autosomal recessive neurodegenerative disease with onset of symptoms between 2 and 4 years of age. Clinical symptoms include seizures, progressive encephalopathy, visual failure, and motor abnormalities. Mutations in the TPP1 gene, that encodes the lysosomal enzyme tripeptidyl-peptidase 1, cause this disease.

## Genes
TPP1 (tripeptidyl peptidase 1)

## Parent group
Neuronal ceroid lipofuscinosis
Progressive myoclonic epilepsy
Lysosomal storage disease

## Classification
Human diseases in ICD-11 classification > 05 Endocrine, nutritional or metabolic diseases > Metabolic disorders > Inborn errors of metabolism > 5C56  Lysosomal diseases

## Cross-references
ICD-11: 5C56.1
MeSH: C566857
OMIM: 204500

## References
Kohan R et al. Neuronal ceroid lipofuscinosis type CLN2: a new rationale for the construction of phenotypic subgroups based on a survey of 25 cases in South America. Gene 516:114-21 (2013) doi:10.1016/j.gene.2012.12.058
Williams R et al. Genetic heterogeneity in neuronal ceroid lipofuscinosis (NCL): evidence that the late-infantile subtype (Jansky-Bielschowsky disease; CLN2) is not an allelic form of the juvenile or infantile subtypes. Am J Hum Genet 53:931-5 (1993) PMID:8213822
